Curated chemical-gene interactions, Comparative Toxicogenomics Database
Organism: Opsanus tau

Effects on cell and tissue processes:
- 1-Methyl-3-isobutylxanthine inhibits the reaction [[Calcimycin co-treated with the compound] results in increased reactive oxygen species biosynthetic process], in Macrophages (PMID 1723051)
- 1-Methyl-3-isobutylxanthine inhibits the reaction [the compound results in increased reactive oxygen species biosynthetic process], in Macrophages (PMID 1723051)
- Indomethacin inhibits the reaction [the compound results in increased reactive oxygen species biosynthetic process], in Macrophages (PMID 1723051)
- Masoprocol inhibits the reaction [[Calcimycin co-treated with the compound] results in increased reactive oxygen species biosynthetic process], in Macrophages (PMID 1723051)
- Masoprocol inhibits the reaction [the compound results in increased reactive oxygen species biosynthetic process], in Macrophages (PMID 1723051)
- Sodium Benzoate inhibits the reaction [the compound results in increased reactive oxygen species biosynthetic process], in Macrophages (PMID 1723051)
- [the compound co-treated with Calcimycin] results in increased reactive oxygen species biosynthetic process, in Macrophages (PMID 1723051)
- the compound results in increased reactive oxygen species biosynthetic process, in Macrophages (PMID 1723051)
- Trifluoperazine inhibits the reaction [[Calcimycin co-treated with the compound] results in increased reactive oxygen species biosynthetic process], in Macrophages (PMID 1723051)
- Trifluoperazine inhibits the reaction [the compound results in increased reactive oxygen species biosynthetic process], in Macrophages (PMID 1723051)
- Verapamil inhibits the reaction [[Calcimycin co-treated with the compound] results in increased reactive oxygen species biosynthetic process], in Macrophages (PMID 1723051)

Compound: Tetradecanoylphorbol Acetate (MeSH D013755)
